Pathway figure: Over-regulated pathway after 48 h Forskolin stimulation
Paper: Alternative proteins are functional regulators in cell reprogramming by PKA activation. Tristan Cardon, et al. Nucleic Acids Res. 2020 Aug 20;48(14):7864-7882. PMC7641301, F7
Automatic matches of the figure's words to Homo sapiens gene names (unchecked): TH, FOS, JUN, PLEC, VIM, EEF2, LMNA

Caption: Schematic representation of over-regulated pathway after 48 h Forskolin stimulation. The AltProts have been positioned within this pathway. The Forskolin stimulates the cAMP pathway that involves different factors such as ARIB4B, DIXDC1 and GPR82 as previously described. The cell mobility pathway seems tightly connected to the cAMP one. The tRNA modulation and the regulation of proteins synthesis are also downstream pathways of cAMP. AltProts are associated with different levels, both in the cAMP pathway and in the tRNA modulation and protein synthesis with the involvement of AltSETD1B and AltLINC00624. The RefProt SETD18 associated with AltSETD1B was described to be involved in the epigenetic control of chromatin structure and gene expression.
